Reaction: beta-D-glucose (MNXM1364060) + (S)-4-hydroxymandelonitrile (MNXM768) = dhurrin (MNXM3012) + H2O (WATER)
Mass and charge balanced.
Compounds:
- beta-D-glucose (MNXM1364060; chebi:15903), C6H12O6, charge 0, SMILES OC[C@H]1O[C@@H](O)[C@H](O)[C@@H](O)[C@@H]1O
- (S)-4-hydroxymandelonitrile (MNXM768; chebi:16660), C8H7NO2, charge 0, SMILES N#C[C@@H](O)C1=CC=C(O)C=C1
- dhurrin (MNXM3012; chebi:27826), C14H17NO7, charge 0, SMILES N#C[C@@H](O[C@@H]1O[C@H](CO)[C@@H](O)[C@H](O)[C@H]1O)C1=CC=C(O)C=C1
- H2O (WATER; mnx:WATER), H2O, charge 0, SMILES [H]O[H]

The same reaction in each source database:
- KEGG: Dhurrin + H2O <=> (S)-4-Hydroxymandelonitrile + beta-D-Glucose
- SABIO-RK: H2O + Dhurrin = beta-D-Glucose + (S)-4-Hydroxymandelonitrile
- ModelSEED: H2O + Dhurrin = beta-D-Glucose + (S)-4-Hydroxymandelonitrile

Names: beta-D-glucoside glucohydrolase; RXN-9588.c; beta-glucosidase
EC numbers: 3.2.1.-; 3.2.1.21 (beta-glucosidase)
Source identifiers: KEGG R10035, SABIO-RK 13111, ModelSEED rxn25680
MetaNetX MNXR113420
